EEF1GP5 (Homo sapiens): relations recorded in Comparative Toxicogenomics Database

EEF1GP5 is affected by chloropicrin [PMID 26352163].